Cryptochrome-1 (CRY1, UniProt Q16526)

Organism: Homo sapiens

Function:
Transcriptional repressor which forms a core component of the circadian clock. The circadian clock, an internal time-keeping system, regulates various physiological processes through the generation of approximately 24 hour circadian rhythms in gene expression, which are translated into rhythms in metabolism and behavior. It is derived from the Latin roots 'circa' (about) and 'diem' (day) and acts as an important regulator of a wide array of physiological functions including metabolism, sleep, body temperature, blood pressure, endocrine, immune, cardiovascular, and renal function. Consists of two major components: the central clock, residing in the suprachiasmatic nucleus (SCN) of the brain, and the peripheral clocks that are present in nearly every tissue and organ system. Both the central and peripheral clocks can be reset by environmental cues, also known as Zeitgebers (German for 'timegivers'). The predominant Zeitgeber for the central clock is light, which is sensed by retina and signals directly to the SCN. The central clock entrains the peripheral clocks through neuronal and hormonal signals, body temperature and feeding-related cues, aligning all clocks with the external light/dark cycle. Circadian rhythms allow an organism to achieve temporal homeostasis with its environment at the molecular level by regulating gene expression to create a peak of protein expression once every 24 hours to control when a particular physiological process is most active with respect to the solar day. Transcription and translation of core clock components (CLOCK, NPAS2, ARNTL/BMAL1, ARNTL2/BMAL2, PER1, PER2, PER3, CRY1 and CRY2) plays a critical role in rhythm generation, whereas delays imposed by post-translational modifications (PTMs) are important for determining the period (tau) of the rhythms (tau refers to the period of a rhythm and is the length, in time, of one complete cycle). A diurnal rhythm is synchronized with the day/night cycle, while the ultradian and infradian rhythms have a period shorter and longer than 24 hours, respectively. Disruptions in the circadian rhythms contribute to the pathology of cardiovascular diseases, cancer, metabolic syndromes and aging. A transcription/translation feedback loop (TTFL) forms the core of the molecular circadian clock mechanism. Transcription factors, CLOCK or NPAS2 and ARNTL/BMAL1 or ARNTL2/BMAL2, form the positive limb of the feedback loop, act in the form of a heterodimer and activate the transcription of core clock genes and clock-controlled genes (involved in key metabolic processes), harboring E-box elements (5'-CACGTG-3') within their promoters. The core clock genes: PER1/2/3 and CRY1/2 which are transcriptional repressors form the negative limb of the feedback loop and interact with the CLOCK|NPAS2-ARNTL/BMAL1|ARNTL2/BMAL2 heterodimer inhibiting its activity and thereby negatively regulating their own expression. This heterodimer also activates nuclear receptors NR1D1/2 and RORA/B/G, which form a second feedback loop and which activate and repress ARNTL/BMAL1 transcription, respectively. CRY1 and CRY2 have redundant functions but also differential and selective contributions at least in defining the pace of the SCN circadian clock and its circadian transcriptional outputs. More potent transcriptional repressor in cerebellum and liver than CRY2, though more effective in lengthening the period of the SCN oscillator. On its side, CRY2 seems to play a critical role in tuning SCN circadian period by opposing the action of CRY1. With CRY2, is dispensable for circadian rhythm generation but necessary for the development of intercellular networks for rhythm synchrony. Capable of translocating circadian clock core proteins such as PER proteins to the nucleus. Interacts with CLOCK-ARNTL/BMAL1 independently of PER proteins and is found at CLOCK-ARNTL/BMAL1-bound sites, suggesting that CRY may act as a molecular gatekeeper to maintain CLOCK-ARNTL/BMAL1 in a poised and repressed state until the proper time for transcriptional activation. Represses the CLOCK-ARNTL/BMAL1 induced transcription of BHLHE40/DEC1. Represses the CLOCK-ARNTL/BMAL1 induced transcription of ATF4, MTA1, KLF10 and NAMPT (By similarity). May repress circadian target genes expression in collaboration with HDAC1 and HDAC2 through histone deacetylation. Mediates the clock-control activation of ATR and modulates ATR-mediated DNA damage checkpoint. In liver, mediates circadian regulation of cAMP signaling and gluconeogenesis by binding to membrane-coupled G proteins and blocking glucagon-mediated increases in intracellular cAMP concentrations and CREB1 phosphorylation. Besides its role in the maintenance of the circadian clock, is also involved in the regulation of other processes. Represses glucocorticoid receptor NR3C1/GR-induced transcriptional activity by binding to glucocorticoid response elements (GREs). Plays a key role in glucose and lipid metabolism modulation, in part, through the transcriptional regulation of genes involved in these pathways, such as LEP or ACSL4.

Regulation:
[Period circadian protein homolog 1:Cryptochrome-1] activates (+) [Period circadian protein homolog 1:Phosphate]
[Period circadian protein homolog 1:Cryptochrome-1] inhibits (-) BMAL1/CLOCK complex